Organism: Streptococcus pneumoniae (strain Taiwan19F-14)

Sub-pathway: CTP from cytidine
Step 1 of 3: Uridine kinase, gene udk (SPT_1018), UniProt C1CR90, EC 2.7.1.48
  uridine + ATP = UMP + ADP + H(+) [RHEA:16825]
  cytidine + ATP = CMP + ADP + H(+) [RHEA:24674]
  Location: Cytoplasm
  Evidence for the pathway: by sequence model

Pathway: CTP biosynthesis via salvage pathway (pyrimidine metabolism) in Streptococcus pneumoniae (strain Taiwan19F-14).
